EC 2.7.7.1: nicotinamide-nucleotide adenylyltransferase

Reaction catalysed:
- beta-nicotinamide D-ribonucleotide + ATP + H(+) = diphosphate + NAD(+)
Other names: adenosine triphosphate-nicotinamide mononucleotide transadenylase; diphosphopyridine nucleotide pyrophosphorylase; NAD(+) diphosphorylase; NAD(+) pyrophosphorylase; nicotinamide adenine dinucleotide pyrophosphorylase; nicotinamide mononucleotide adenylyltransferase; NMN adenylyltransferase; NMNAT
Comments:
- Nicotinate nucleotide can also act as acceptor.
- See also EC 2.7.7.18.
Class: Transferases (EC 2.-.-.-) > Transferring phosphorus-containing groups (EC 2.7.-.-) > Nucleotidyltransferases (EC 2.7.7.-)
Rhea reactions: beta-nicotinamide D-ribonucleotide + ATP + H(+) = diphosphate + NAD(+) (RHEA:21360)
Cofactors recorded on its proteins: Mg(2+) (13), a divalent metal cation (4), Zn(2+) (3), Mn(2+) (1), Ni(2+) (1), Co(2+) (1)
Pathways recorded on its proteins:
- Cofactor biosynthesis; NAD(+) biosynthesis; NAD(+) from nicotinamide D-ribonucleotide (69)
- Cofactor biosynthesis; NAD(+) biosynthesis; deamido-NAD(+) from nicotinate D-ribonucleotide (20)
- Cofactor biosynthesis; NAD(+) biosynthesis [regulation] (4)

Swiss-Prot proteins (69 in 60 organisms):
- Acinetobacter baylyi (strain ATCC 33305 / BD413 / ADP1): nadM (Q6F999)
- Aeropyrum pernix (strain ATCC 700893 / DSM 11879 / JCM 9820 / NBRC 100138 / K1): APE_0513.1 (Q9YER8)
- Arabidopsis thaliana (Mouse-ear cress): NMNAT (F4K687)
- Archaeoglobus fulgidus (strain ATCC 49558 / DSM 4304 / JCM 9628 / NBRC 100126 / VC-16): AF_2315 (O27969)
- Bos taurus (Bovine): NMNAT1 (Q0VD50), NMNAT2 (Q0VC59)
- Caenorhabditis elegans: nmat-2 (P91851)
- Caldivirga maquilingensis (strain ATCC 700844 / DSM 13496 / JCM 10307 / IC-167): Cmaq_1647 (A8M9Z9)
- Danio rerio (Zebrafish) (Brachydanio rerio): nmnat2 (Q6PC93)
- Drosophila melanogaster (Fruit fly): Nmnat (Q9VC03)
- Escherichia coli (strain K12): nadR (P27278)
- Haemophilus influenzae (strain ATCC 51907 / DSM 11121 / KW20 / Rd): nadR (P44308)
- Haloarcula marismortui (strain ATCC 43049 / DSM 3752 / JCM 8966 / VKM B-1809) (Halobacterium marismortui): rrnAC1913 (Q5V117)
- Halobacterium salinarum (strain ATCC 29341 / DSM 671 / R1): OE_1462R (B0R328)
- Halobacterium salinarum (strain ATCC 700922 / JCM 11081 / NRC-1) (Halobacterium halobium): VNG_0301C (Q9HSC4)
- Halorubrum lacusprofundi (strain ATCC 49239 / DSM 5036 / JCM 8891 / ACAM 34): Hlac_1037 (B9LMP6)
- Homo sapiens (Human): NMNAT1 (Q9HAN9), NMNAT2 (Q9BZQ4), NMNAT3 (Q96T66)
- Ignicoccus hospitalis (strain KIN4/I / DSM 18386 / JCM 14125): Igni_0948 (A8AB26)
- Klebsiella pneumoniae: nadR (P47981)
- Methanocaldococcus jannaschii (strain ATCC 43067 / DSM 2661 / JAL-1 / JCM 10045 / NBRC 100440) (Methanococcus jannaschii): MJ0541 (Q57961)
- Methanococcus aeolicus (strain ATCC BAA-1280 / DSM 17508 / OCM 812 / Nankai-3): Maeo_0254 (A6UTM2)
- Methanococcus maripaludis (strain C5 / ATCC BAA-1333): MmarC5_1831 (A4G0Z4)
- Methanococcus maripaludis (strain C6 / ATCC BAA-1332): MmarC6_1092 (A9A983)
- Methanococcus maripaludis (strain C7 / ATCC BAA-1331): MmarC7_0825 (A6VHG6)
- Methanococcus maripaludis (strain DSM 14266 / JCM 13030 / NBRC 101832 / S2 / LL): MMP1578 (Q6LWX6)
- Methanococcus vannielii (strain ATCC 35089 / DSM 1224 / JCM 13029 / OCM 148 / SB): Mevan_0890 (A6UQM3)
- Methanocorpusculum labreanum (strain ATCC 43576 / DSM 4855 / Z): Mlab_1019 (A2SS82)
- Methanoculleus marisnigri (strain ATCC 35101 / DSM 1498 / JR1): Memar_1582 (A3CVW1)
- Methanolobus tindarius: ffdC (Q9UXN8)
- Methanoregula boonei (strain DSM 21154 / JCM 14090 / 6A8): Mboo_1731 (A7I937)
- Methanosarcina acetivorans (strain ATCC 35395 / DSM 2834 / JCM 12185 / C2A): MA_3731 (Q8TJP9)
- Methanosarcina barkeri (strain Fusaro / DSM 804): Mbar_A0256 (Q46FV2)
- Methanosarcina mazei (strain ATCC BAA-159 / DSM 3647 / Goe1 / Go1 / JCM 11833 / OCM 88) (Methanosarcina frisia): MM_0626 (Q8PZ68)
- Methanosphaerula palustris (strain ATCC BAA-1556 / DSM 19958 / E1-9c): Mpal_2201 (B8GDZ6)
- Methanospirillum hungatei JF-1 (strain ATCC 27890 / DSM 864 / NBRC 100397 / JF-1): Mhun_2915 (Q2FTC2)
- Methanothermobacter thermautotrophicus (strain ATCC 29096 / DSM 1053 / JCM 10044 / NBRC 100330 / Delta H) (Methanobacterium thermoautotrophicum): MTH_150 (O26253)
- Methanothrix thermoacetophila (strain DSM 6194 / JCM 14653 / NBRC 101360 / PT) (Methanosaeta thermophila): Mthe_0206 (A0B5N0)
- Mus musculus (Mouse): Nmnat1 (Q9EPA7), Nmnat2 (Q8BNJ3), Nmnat3 (Q99JR6)
- Oryza sativa subsp. japonica (Rice): Os02g0814900 (Q0DWH7)
- Picrophilus torridus (strain ATCC 700027 / DSM 9790 / JCM 10055 / NBRC 100828 / KAW 2/3): PTO0129 (Q6L2T8)
- Pongo abelii (Sumatran orangutan) (Pongo pygmaeus abelii): NMNAT2 (Q5RBL5)
- Pyrobaculum aerophilum (strain ATCC 51768 / DSM 7523 / JCM 9630 / CIP 104966 / NBRC 100827 / IM2): PAE1438 (Q8ZX62)
- Pyrobaculum arsenaticum (strain DSM 13514 / JCM 11321 / PZ6): Pars_0405 (A4WHY9)
- Pyrobaculum neutrophilum (strain DSM 2338 / JCM 9278 / NBRC 100436 / V24Sta) (Thermoproteus neutrophilus): Tneu_0591 (B1YCL7)
- Pyrococcus abyssi (strain GE5 / Orsay): PYRAB15740 (Q9UYD4)
- Pyrococcus furiosus (strain ATCC 43587 / DSM 3638 / JCM 8422 / Vc1): PF0458 (Q8U3K8)
- Pyrococcus horikoshii (strain ATCC 700860 / DSM 12428 / JCM 9974 / NBRC 100139 / OT-3): PH0464 (O58211)
- Rattus norvegicus (Rat): Nmnat2 (Q0HA29)
- Saccharolobus solfataricus (strain ATCC 35092 / DSM 1617 / JCM 11322 / P2) (Sulfolobus solfataricus): SSO0255 (P57084)
- Saccharomyces cerevisiae (strain ATCC 204508 / S288c) (Baker's yeast): NMA1 (Q06178), NMA2 (P53204), POF1 (P25576)
- Salmonella typhimurium (strain LT2 / SGSC1412 / ATCC 700720): nadR (P24518)
- Schizosaccharomyces pombe (strain 972 / ATCC 24843) (Fission yeast): SPAC806.06c (Q9UT53), SPAC694.03 (Q9P7T7)
- Sulfolobus acidocaldarius (strain ATCC 33909 / DSM 639 / JCM 8929 / NBRC 15157 / NCIMB 11770): Saci_0300 (Q4JBW3), Saci_0720 (Q4JAT0)
- Sulfurisphaera tokodaii (strain DSM 16993 / JCM 10545 / NBRC 100140 / 7) (Sulfolobus tokodaii): STK_06480 (Q974L1)
- Synechocystis sp. (strain ATCC 27184 / PCC 6803 / Kazusa): slr0787 (Q55928)
- Thermococcus kodakarensis (strain ATCC BAA-918 / JCM 12380 / KOD1) (Pyrococcus kodakaraensis (strain KOD1)): TK0067 (Q5JEF8)
- Thermococcus onnurineus (strain NA1): TON_1164 (B6YX39)
- Thermococcus sibiricus (strain DSM 12597 / MM 739): TSIB_1082 (C6A3E1)
- Thermoplasma acidophilum (strain ATCC 25905 / DSM 1728 / JCM 9062 / NBRC 15155 / AMRC-C165): Ta0774 (Q9HK34)
- Thermoplasma volcanium (strain ATCC 51530 / DSM 4299 / JCM 9571 / NBRC 15438 / GSS1): TV0859 (Q97AF1)
- Xenopus tropicalis (Western clawed frog) (Silurana tropicalis): nmnat2 (A4IH61)
